EC 4.1.1.130: 4-hydroxy-3-methoxy-5-polyprenylbenzoate decarboxylase

Class: Lyases (EC 4.-.-.-) > Carbon-carbon lyases (EC 4.1.-.-) > Carboxy-lyases (EC 4.1.1.-)
Reaction catalysed:
- a 4-hydroxy-3-methoxy-5-(all-trans-polyprenyl)benzoate + H(+) = a 2-methoxy-6-(all-trans-polyprenyl)phenol + CO2
Rhea reactions: 4-hydroxy-3-methoxy-5-(all-trans-hexaprenyl)benzoate + H(+) = 2-methoxy-6-(all-trans-hexaprenyl)phenol + CO2 (RHEA:44768); a 4-hydroxy-3-methoxy-5-(all-trans-polyprenyl)benzoate + H(+) = a 2-methoxy-6-(all-trans-polyprenyl)phenol + CO2 (RHEA:81179); 4-hydroxy-3-methoxy-5-(all-trans-heptaprenyl)benzoate + H(+) = 2-methoxy-6-(all-trans-heptaprenyl)phenol + CO2 (RHEA:81263); 4-hydroxy-3-methoxy-5-(all-trans-octaprenyl)benzoate + H(+) = 2-methoxy-6-(all-trans-octaprenyl)phenol + CO2 (RHEA:81267); 4-hydroxy-3-methoxy-(5-all-trans-nonaprenyl)benzoate + H(+) = 2-methoxy-6-(all-trans-nonaprenyl)phenol + CO2 (RHEA:81271); 4-hydroxy-3-methoxy-5-(all-trans-decaprenyl)benzoate + H(+) = 2-methoxy-6-(all-trans-decaprenyl)phenol + CO2 (RHEA:81275)
Comments:
- Requires Zn(2+).
- The enzyme, found in eukaryotes, is involved in the biosynthesis of ubiquinone.
- The number of isoprenoid subunits in the side chain varies in different species.
- The enzyme does not have any specificity concerning the length of the polyprenyl tail, and accepts tails of various lengths with similar efficiency.
Cofactors recorded on its proteins: Zn(2+) (103)
Pathways recorded on its proteins:
- Cofactor biosynthesis; ubiquinone biosynthesis (103)

Swiss-Prot proteins (103 in 100 organisms):
- Aedes aegypti (Yellowfever mosquito) (Culex aegypti): AAEL014646 (Q16FT5)
- Ajellomyces capsulatus (strain G186AR / H82 / ATCC MYA-2454 / RMSCC 2432) (Darling's disease fungus) (Histoplasma capsulatum): COQ4 (C0NJU0)
- Ajellomyces dermatitidis (strain ER-3 / ATCC MYA-2586) (Blastomyces dermatitidis): COQ4 (C5GPP9)
- Anopheles gambiae (African malaria mosquito): AGAP005199 (Q7Q9J8)
- Arabidopsis thaliana (Mouse-ear cress): At2g03690 (Q9ZPR0)
- Arthroderma otae (strain ATCC MYA-4605 / CBS 113480) (Microsporum canis): COQ4 (C5FZH5)
- Aspergillus clavatus (strain ATCC 1007 / CBS 513.65 / DSM 816 / NCTC 3887 / NRRL 1 / QM 1276 / 107): coq4 (A1CJA9)
- Aspergillus fischeri (strain ATCC 1020 / DSM 3700 / CBS 544.65 / FGSC A1164 / JCM 1740 / NRRL 181 / WB 181) (Neosartorya fischeri): coq4 (A1D871)
- Aspergillus flavus (strain ATCC 200026 / FGSC A1120 / IAM 13836 / NRRL 3357 / JCM 12722 / SRRC 167): coq4 (B8NV05)
- Aspergillus fumigatus (strain ATCC MYA-4609 / CBS 101355 / FGSC A1100 / Af293) (Neosartorya fumigata): coq4 (Q4WWM6)
- Aspergillus fumigatus (strain CBS 144.89 / FGSC A1163 / CEA10) (Neosartorya fumigata): coq4 (B0XYZ8)
- Aspergillus nidulans (strain FGSC A4 / ATCC 38163 / CBS 112.46 / NRRL 194 / M139) (Emericella nidulans): coq4 (Q5B3X3)
- Aspergillus niger (strain ATCC MYA-4892 / CBS 513.88 / FGSC A1513): coq4 (A5ABP2)
- Aspergillus oryzae (strain ATCC 42149 / RIB 40) (Yellow koji mold): coq4 (Q2U523)
- Aspergillus terreus (strain NIH 2624 / FGSC A1156): coq4 (Q0CC00)
- Blastomyces gilchristii (strain SLH14081) (Blastomyces dermatitidis): COQ4 (C5JV83)
- Bombyx mori (Silk moth): Q1HPV1
- Bos taurus (Bovine): COQ4 (Q05B52)
- Botrytis cinerea (strain B05.10) (Noble rot fungus) (Botryotinia fuckeliana): coq4 (A6SS55)
- Caenorhabditis briggsae: coq-4 (C0HL93)
- Caenorhabditis elegans: coq-4 (P91428)
- Candida albicans (strain SC5314 / ATCC MYA-2876) (Yeast): COQ4 (Q5AI44)
- Candida albicans (strain WO-1) (Yeast): COQ4 (C4YEV9)
- Candida dubliniensis (strain CD36 / ATCC MYA-646 / CBS 7987 / NCPF 3949 / NRRL Y-17841) (Yeast): COQ4 (B9W797)
- Candida glabrata (strain ATCC 2001 / BCRC 20586 / JCM 3761 / NBRC 0622 / NRRL Y-65 / CBS 138) (Yeast) (Nakaseomyces glabratus): COQ4 (Q6FU88)
- Candida tropicalis (strain ATCC MYA-3404 / T1) (Yeast): COQ4 (C5MFD6)
- Chaetomium globosum (strain ATCC 6205 / CBS 148.51 / DSM 1962 / NBRC 6347 / NRRL 1970) (Soil fungus): COQ4 (Q2H4H9)
- Clavispora lusitaniae (strain ATCC 42720) (Yeast) (Candida lusitaniae): COQ4 (C4Y5Y7)
- Coccidioides immitis (strain RS) (Valley fever fungus): COQ4 (Q1EAH9)
- Coccidioides posadasii (strain C735) (Valley fever fungus): COQ4 (C5PIQ6)
- Coprinopsis cinerea (strain Okayama-7 / 130 / ATCC MYA-4618 / FGSC 9003) (Inky cap fungus) (Hormographiella aspergillata): COQ4 (A8P488)
- Cryptococcus deneoformans (strain B-3501A) (Cryptococcus neoformans var. neoformans serotype D): COQ4 (P0CM83)
- Cryptococcus deneoformans (strain JEC21 / ATCC MYA-565) (Cryptococcus neoformans var. neoformans serotype D): COQ4 (P0CM82)
- Cryptosporidium hominis: Chro.10049 (Q5CHB0)
- Cryptosporidium parvum (strain Iowa II): cgd1_380 (Q5CT19)
- Culex quinquefasciatus (Southern house mosquito) (Culex pungens): CPIJ006564 (B0WH96), CPIJ019881 (B0XLA4)
- Danio rerio (Zebrafish) (Brachydanio rerio): coq4 (A9JR86)
- Debaryomyces hansenii (strain ATCC 36239 / CBS 767 / BCRC 21394 / JCM 1990 / NBRC 0083 / IGC 2968) (Yeast) (Torulaspora hansenii): COQ4 (Q6BHU2)
- Dictyostelium discoideum (Social amoeba): coq4 (Q54CZ2)
- Drosophila ananassae (Fruit fly): GF24309 (B3M6C8)
- Drosophila erecta (Fruit fly): GG15811 (B3NHV5)
- Drosophila grimshawi (Hawaiian fruit fly) (Idiomyia grimshawi): GH14907 (B4J252)
- Drosophila melanogaster (Fruit fly): Coq4 (Q9VVG6)
- Drosophila mojavensis (Fruit fly): GI12883 (B4KZ16)
- Drosophila persimilis (Fruit fly): GL15483 (B4H6M2)
- Drosophila pseudoobscura pseudoobscura (Fruit fly): GA16732 (Q2LZH7)
- Drosophila sechellia (Fruit fly): GM24332 (B4HKS2)
- Drosophila simulans (Fruit fly): GD12405 (B4QNU8)
- Drosophila virilis (Fruit fly): GJ13024 (B4LE89)
- Drosophila willistoni (Fruit fly): GK18052 (B4N6G2)
- Drosophila yakuba (Fruit fly): GE22150 (B4PJV6)
- Eremothecium gossypii (strain ATCC 10895 / CBS 109.51 / FGSC 9923 / NRRL Y-1056) (Yeast) (Ashbya gossypii): COQ4 (Q751B5)
- Histoplasma mississippiense (Darling's disease fungus): COQ4 (A6QW12)
- Homo sapiens (Human): COQ4 (Q9Y3A0)
- Kluyveromyces lactis (strain ATCC 8585 / CBS 2359 / DSM 70799 / NBRC 1267 / NRRL Y-1140 / WM37) (Yeast) (Candida sphaerica): COQ4 (Q6CQ92)
- Komagataella phaffii (strain GS115 / ATCC 20864) (Yeast) (Pichia pastoris): COQ4 (C4R5D8)
- Laccaria bicolor (strain S238N-H82 / ATCC MYA-4686) (Bicoloured deceiver) (Laccaria laccata var. bicolor): COQ4 (B0D5R2)
- Lachancea thermotolerans (strain ATCC 56472 / CBS 6340 / NRRL Y-8284) (Yeast) (Kluyveromyces thermotolerans): COQ4 (C5DKX0)
- Leishmania braziliensis: LbrM09_V2.1490 (A4H5X0)
- Leishmania infantum: LinJ09.1490 (A4HU65)
- Leishmania major: LmjF09.1430 (Q4QHN2)
- Lodderomyces elongisporus (strain ATCC 11503 / CBS 2605 / JCM 1781 / NBRC 1676 / NRRL YB-4239) (Yeast) (Saccharomyces elongisporus): COQ4 (A5DVZ3)
- Meyerozyma guilliermondii (strain ATCC 6260 / CBS 566 / DSM 6381 / JCM 1539 / NBRC 10279 / NRRL Y-324) (Yeast) (Candida guilliermondii): COQ4 (A5DMG2)
- Mus musculus (Mouse): Coq4 (Q8BGB8)
- Mycosarcoma maydis (Corn smut fungus) (Ustilago maydis): COQ4 (Q4P5W8)
- Nematostella vectensis (Starlet sea anemone): v1g191789 (A7SNR3)
- Neurospora crassa (strain ATCC 24698 / 74-OR23-1A / CBS 708.71 / DSM 1257 / FGSC 987): coq-4 (Q7SEQ9)
- Paracoccidioides brasiliensis (strain Pb03): COQ4 (C0SDJ3)
- Paracoccidioides brasiliensis (strain Pb18): COQ4 (C1GFQ2)
- Paracoccidioides lutzii (strain ATCC MYA-826 / Pb01) (Paracoccidioides brasiliensis): COQ4 (C1H563)
- Paramecium tetraurelia: GSPATT00020312001 (A0DUC3), GSPATT00023557001 (A0E513)
- Parastagonospora nodorum (strain SN15 / ATCC MYA-4574 / FGSC 10173) (Glume blotch fungus) (Phaeosphaeria nodorum): COQ4 (Q0V6R0)
- Penicillium rubens (strain ATCC 28089 / DSM 1075 / NRRL 1951 / Wisconsin 54-1255) (Penicillium chrysogenum): coq4 (B6HEJ5)
- Plasmodium chabaudi chabaudi: PC000176.04.0 (Q4XQW7)
- Plasmodium falciparum (isolate 3D7): COQ4 (Q8IIP1)
- Plasmodium knowlesi (strain H): PKH_090950 (B3L4S4)
- Plasmodium vivax (strain Salvador I): PVX_091260 (A5K4D8)
- Plasmodium yoelii yoelii: PY05764 (Q7RCL6)
- Podospora anserina (strain S / ATCC MYA-4624 / DSM 980 / FGSC 10383) (Pleurage anserina): COQ4 (B2AU15)
- Pyrenophora tritici-repentis (strain Pt-1C-BFP) (Wheat tan spot fungus) (Drechslera tritici-repentis): coq4 (B2WBF0)
- Pyricularia oryzae (strain 70-15 / ATCC MYA-4617 / FGSC 8958) (Rice blast fungus) (Magnaporthe oryzae): COQ4 (A4RBZ3)
- Rattus norvegicus (Rat): Coq4 (Q4FZU1)
- Saccharomyces cerevisiae (strain ATCC 204508 / S288c) (Baker's yeast): COQ4 (O13525)
- Saccharomyces cerevisiae (strain AWRI1631) (Baker's yeast): COQ4 (B5VG95)
- Saccharomyces cerevisiae (strain RM11-1a) (Baker's yeast): COQ4 (B3LG81)
- Saccharomyces cerevisiae (strain YJM789) (Baker's yeast): COQ4 (A6ZYG1)
- Scheffersomyces stipitis (strain ATCC 58785 / CBS 6054 / NBRC 10063 / NRRL Y-11545) (Yeast) (Pichia stipitis): COQ4 (A3LXH5)
- Schizosaccharomyces japonicus (strain yFS275 / FY16936) (Fission yeast): coq4 (B6JWE5)
- Schizosaccharomyces pombe (strain 972 / ATCC 24843) (Fission yeast): coq4 (O94453)
- Sclerotinia sclerotiorum (strain ATCC 18683 / 1980 / Ss-1) (White mold) (Whetzelinia sclerotiorum): coq4 (A7F6D9)
- Talaromyces marneffei (strain ATCC 18224 / CBS 334.59 / QM 7333) (Penicillium marneffei): coq4 (B6QTE1)
- Talaromyces stipitatus (strain ATCC 10500 / CBS 375.48 / QM 6759 / NRRL 1006) (Penicillium stipitatum): coq4 (B8MLN6)
- Trypanosoma brucei brucei (strain 927/4 GUTat10.1): Tb11.01.5180 (Q382H9)
- Trypanosoma cruzi (strain CL Brener): Tc00.1047053510357.70 (Q4DBV7), Tc00.1047053506753.170 (Q4DLX3)
- Uncinocarpus reesii (strain UAMH 1704) (Gymnoascus siglerae): COQ4 (C4JE58)
- Vanderwaltozyma polyspora (strain ATCC 22028 / DSM 70294 / BCRC 21397 / CBS 2163 / NBRC 10782 / NRRL Y-8283 / UCD 57-17) (Kluyveromyces polysporus): COQ4 (A7TMI3)
- Xenopus laevis (African clawed frog): coq4 (A9JS49)
- Xenopus tropicalis (Western clawed frog) (Silurana tropicalis): coq4 (Q28CM7)
- Yarrowia lipolytica (strain CLIB 122 / E 150) (Yeast) (Candida lipolytica): COQ4 (Q6C074)
- Zygosaccharomyces rouxii (Yeast) (Saccharomyces rouxii): COQ4 (C5DT13)
